# Dantrolene
KEGG compound C06939

Properties:
* Formula: C14H10N4O5
* Exact mass: 314.0651
* Mol weight: 314.253

Comment:
* Same as: D02347

Cross-references:
* CAS: 7261-97-4
* PubChem: 9154
* ChEBI: 4317
* NIKKAJI: J8.920F
